Regulon: DVU2802 regulon
Species: Desulfovibrio desulfuricans G20
Database: RegPrecise 3
Regulator family: GntR/Others
Regulator locus tag: Dde_1614
Regulog: DVU2802 - Desulfovibrionales
Regulator type: Transcription factor
Size: 4 genes in 1 operons
Method: comparative genomics reconstruction; positions are relative to the first gene's start codon

Regulated operons:
Operon Dde_1614-Dde_1615-Dde_1616-Dde_1617
  Site: AATTGGTGGGACCAGAG at -17 (score 5.5)
  Dde_1614: Transcriptional regulator, GntR family
  Dde_1615: membrane protein, putative
  Dde_1616: Metal-dependent hydrolases of the beta-lactamase superfamily II
  Dde_1617: cobalamin synthesis protein/P47K family
